Organism: Aspergillus nidulans FGSC A4
Core enzymes: NR-PKS

Genes, in cluster order
- mdpL (ANIA_10023; CBF90088.1): dioxygenase MdpL
- mdpK (ANIA_10044; CBF90090.1): short-chain dehydrogenase/reductase MdpK
- mdpJ (ANIA_10038; CBF90092.1): glutathione S-transferase MdpJ
- mdpI (ANIA_10035; CBF90094.1): CoA ligase MdpI
- mdpH2 (ANIA_10022; CBF90095.1): anthrone oxygenase MdpH2
- mdpH1 (ANIA_10022; CBF90095.1): decarboxylase MdpH1
- mdpG (ANIA_00150; CBF90097.1): polyketide synthase MdpG
- mdpF (ANIA_00149; CBF90099.1): metallo-beta-lactamase-like thioesterase MdpF
- mdpE (ANIA_00148; CBF90101.1): transcription factor MdpE
- mdpD (ANIA_00147; CBF90103.1): FAD-dependent monooxygenase MdpD
- mdpC (ANIA_00146; CBF90105.1): short-chain dehydrogenase/reductase MdpC
- mdpB (ANIA_10049; CBF90107.1): dehydratase MdpB
- mdpA (ANIA_10021; CBF90109.1): transcriptional coactivator MdpA

References: PMID 21351751, doi:10.1021/ja1096682

The cluster makes shamixanthone (FunBGCs FBGC00250).